SRC-3 complex

Organism: Homo sapiens

Subunits
Inhibitor of nuclear factor kappa-B kinase subunit alpha (CHUK, UniProt O15111), EC 2.7.11.10. Acts as part of the IKK complex in the conventional pathway of NF-kappa-B activation and phosphorylates inhibitors of NF-kappa-B thus leading to the dissociation of the inhibitor/NF- kappa-B complex and ultimately the degradation of the inhibitor. As part of the non-canonical pathway of NF-kappa-B activation, the MAP3K14-activated CHUK/IKKA homodimer phosphorylates NFKB2/p100 associated with RelB, inducing its proteolytic processing to NFKB2/p52 and the formation of NF-kappa-B RelB-p52 complexes. Also phosphorylates NCOA3. Phosphorylates 'Ser-10' of histone H3 at NF- kappa-B-regulated promoters during inflammatory responses triggered by cytokines
CREB-binding protein (CREBBP, UniProt Q92793), EC 2.3.1.48. Acetylates histones, giving a specific tag for transcriptional activation. Also acetylates non-histone proteins, like NCOA3 and FOXO1. Binds specifically to phosphorylated CREB and enhances its transcriptional activity toward cAMP-responsive genes. Acts as a coactivator of ALX1 in the presence of EP300.
Inhibitor of nuclear factor kappa-B kinase subunit beta (IKBKB, UniProt O14920), EC 2.7.11.10. Acts as part of the IKK complex in the conventional pathway of NF-kappa-B activation and phosphorylates inhibitors of NF-kappa-B thus leading to the dissociation of the inhibitor/NF- kappa-B complex and ultimately the degradation of the inhibitor. Also phosphorylates NCOA3
NF-kappa-B essential modulator (IKBKG, UniProt Q9Y6K9). Regulatory subunit of the IKK core complex which phosphorylates inhibitors of NF-kappa-B thus leading to the dissociation of the inhibitor/NF-kappa-B complex and ultimately the degradation of the inhibitor. Its binding to scaffolding polyubiquitin seems to play a role in IKK activation by multiple signaling receptor pathways. However, the specific type of polyubiquitin recognized upon cell stimulation (either 'Lys-63'-linked or linear polyubiquitin) and its functional importance is reported conflictingly. Also considered to be a mediator for TAX activation of NF-kappa-B. Could be implicated in NF-kappa-B-mediated protection from cytokine toxicity. Essential for viral activation of IRF3. Involved in TLR3- and IFIH1-mediated antiviral innate response; this function requires 'Lys-27'-linked polyubiquitination.
Nuclear receptor coactivator 2 (NCOA2, UniProt Q15596). Transcriptional coactivator for steroid receptors and nuclear receptors. Coactivator of the steroid binding domain (AF-2) but not of the modulating N-terminal domain (AF-1). Required with NCOA1 to control energy balance between white and brown adipose tissues. Critical regulator of glucose metabolism regulation, acts as RORA coactivator to specifically modulate G6PC expression. Involved in the positive regulation of the transcriptional activity of the glucocorticoid receptor NR3C1 by sumoylation enhancer RWDD3. Positively regulates the circadian clock by acting as a transcriptional coactivator for the CLOCK-ARNTL/BMAL1 heterodimer (By similarity).
Nuclear receptor coactivator 3 (NCOA3, UniProt Q9Y6Q9), EC 2.3.1.48. Nuclear receptor coactivator that directly binds nuclear receptors and stimulates the transcriptional activities in a hormone-dependent fashion. Plays a central role in creating a multisubunit coactivator complex, which probably acts via remodeling of chromatin. Involved in the coactivation of different nuclear receptors, such as for steroids (GR and ER), retinoids (RARs and RXRs), thyroid hormone (TRs), vitamin D3 (VDR) and prostanoids (PPARs). Displays histone acetyltransferase activity. Also involved in the coactivation of the NF-kappa-B pathway via its interaction with the NFKB1 subunit. Interacts with PSMB9.
60 kDa SS-A/Ro ribonucleoprotein (TROVE2, UniProt P10155). RNA-binding protein that binds to misfolded non-coding RNAs, pre-5S rRNA, and several small cytoplasmic RNA molecules known as Y RNAs. May stabilize some of these RNAs and protect them from degradation.